Level of organisation: Cellular
Cell type: neuron
Organ: brain
Component: process GABA-gated chloride ion channel activity (GO:0022851), object chloride (CHEBI:17996), action decreased
Upstream events: Binding at picrotoxin site, iGABAR chloride channel
Downstream events: Reduction, Neuronal synaptic inhibition
Taxa (evidence): human (high), rats (high), mouse (high), Drosophila melanogaster (high)

Name: Reduction, Ionotropic GABA receptor chloride channel conductance
Key event 64, AOP-Wiki

Part of:
- Binding to the picrotoxin site of ionotropic GABA receptors leading to epileptic seizures in adult brain (AOP 10, as key event)

How it works:
This key event occurs at the cellular level and is characterized by a dose-dependent post-synaptic inhibition of membrane currents in iGABAR-containing cells, especially neuronal cells (Dichter and Ayala 1987; Bromfield et al. 2006), leading to the reduction of iGABAR chloride channel conductance.

How it is measured or detected:
The change in membrane conductance can be measured by determining the alteration (i.e., inhibition) in muscimol-stimulated (Banerjee et al. 1999) or GABA-induced uptake (Babot et al. 2007) of 36Cl- in cortical and cerebellar membranes or primary cerebellar granule cell cultures, prior to and after exposure to a GABA antagonist. Inglefield and Schwartz-Bloom (1998) reported a Cl--sensitive fluorescent dye-based method where to measure real-time changes in intracellular chloride concentration with UV laser scanning confocal microscopy.

Taxonomic applicability:
Banerjee et al. (1999) reported functional modulation of GABAA receptors by Zn2+, pentobarbital, neuroactive steroid alphaxalone, and flunitrazepam in the cerebral cortex and cerebellum of rats undergoing status epilepticus induced by pilocarpine.
Babot et al. (2007) measured the reduction in mouse GABAA receptor function by 3 μM dieldrin using the GABA-induced 36Cl- uptake method.
Bromfield et al. (2006) reviewed evidence for GABAA receptors in human and mammalian brains, whereas Narahashi (1996) and Costa (2015) reviewed organochlorine and some pyrethroid compounds as insecticides with the target site of chloride channel.
Grolleau and Sattelle (2000) reported a complete blocking of inward current by 100 μM picrotoxin in the wild-type RDL (iGABAR) of Drosophila melanogaster.

References:
Babot Z, Vilaro MT, Sunol C. (2007) Long-term exposure to dieldrin reduces gamma-aminobutyric acid type A and N-methyl-D-aspartate receptor function in primary cultures of mouse cerebellar granule cells. J. Neurosci. Res. 85(16), 3687-3695.
Banerjee PK, Olsen RW, Snead OC, III. (1999) Zinc inhibition of gamma-aminobutyric acid(A) receptor function is decreased in the cerebral cortex during pilocarpine-induced status epilepticus. J Pharmacol Exp Ther 1999; 291(1):361-366.
Bromfield EB, Cavazos JE, Sirven JI. (2006) Chapter 1, Basic Mechanisms Underlying Seizures and Epilepsy. In: An Introduction to Epilepsy [Internet]. West Hartford (CT): American Epilepsy Society; Available from: http://www.ncbi.nlm.nih.gov/books/NBK2510
Costa LG. (2015) The neurotoxicity of organochlorine and pyrethroid pesticides. Handb Clin Neurol. 131:135-48.
Dichter MA, Ayala GF. (1987) Cellular mechanisms of epilepsy: a status report. Science 237(4811), 157-164.
Gong P. Hong HH, Perkins EJ. (2015) Ionotropic GABA receptor antagonism-induced adverse outcome pathways for potential neurotoxicity biomarkers. Biomark. Med. 9(11):1225-39.
Grolleau F, Sattelle DB. (2000) Single channel analysis of the blocking actions of BIDN and fipronil on a Drosophila melanogaster GABA receptor (RDL) stably expressed in a Drosophila cell line. Br J Pharmacol. 130(8):1833-42.
Inglefield JR, Schwartz-Bloom RD. (1998) Optical imaging of hippocampal neurons with a chloride-sensitive dye: early effects of in vitro ischemia. J Neurochem. 70(6):2500-9.
Narahashi T. (1996). Neuronal ion channels as the target sites of insecticides. Pharmacol Toxicol. 79(1):1-14.